MNXR195103: picornain 3C

Reaction: GPPVYREIKIS-NH2 + Ac-RHSVGATLEALFQ = Ac-RHSVGATLEALFQGPPVYREIKIS-NH2 + H2O
Not balanced or not checked.
Compounds:
- GPPVYREIKIS-NH2 (MNXM1137432; sabiorkM:32045)
- Ac-RHSVGATLEALFQ (MNXM1137433; sabiorkM:32046)
- Ac-RHSVGATLEALFQGPPVYREIKIS-NH2 (MNXM1137434; sabiorkM:32047)
- H2O (WATER; mnx:WATER), H2O, charge 0, SMILES [H]O[H]
EC numbers: 3.4.22.28 (picornain 3C)

The same reaction in each source database:
- SABIO-RK 15710: H2O + Ac-RHSVGATLEALFQGPPVYREIKIS-NH2 = GPPVYREIKIS-NH2 + Ac-RHSVGATLEALFQ
